3-methylbutanoyl-CoA + 2-oxoglutarate + O2 = 2-hydroxy-3-methylbutanoyl-CoA + succinate + CO2
Rhea reaction RHEA:54612

Left side:
- 3-methylbutanoyl-CoA [isovaleryl-CoA(4−)]: CHEBI:57345; formula C26H40N7O17P3S, charge -4; SMILES CC(C)CC(=O)SCCNC(=O)CCNC(=O)[C@H](O)C(C)(C)COP(=O)([O-])OP(=O)([O-])OC[C@H]1O[C@@H](n2cnc3c(N)ncnc32)[C@H](O)[C@@H]1OP(=O)([O-])[O-]
- 2-oxoglutarate [2-oxoglutarate(2−)]: CHEBI:16810; formula C5H4O5, charge -2; SMILES O=C([O-])CCC(=O)C(=O)[O-]
- O2 [dioxygen]: CHEBI:15379; formula O2, charge 0; SMILES O=O
Right side:
- 2-hydroxy-3-methylbutanoyl-CoA [2-hydroxyisovaleryl-CoA(4−)]: CHEBI:138296; formula C26H40N7O18P3S, charge -4; SMILES CC(C)C(O)C(=O)SCCNC(=O)CCNC(=O)[C@H](O)C(C)(C)COP(=O)([O-])OP(=O)([O-])OC[C@H]1O[C@@H](n2cnc3c(N)ncnc32)[C@H](O)[C@@H]1OP(=O)([O-])[O-]
- succinate [succinate(2−)]: CHEBI:30031; formula C4H4O4, charge -2; SMILES O=C([O-])CCC(=O)[O-]
- CO2 [carbon dioxide]: CHEBI:16526; formula CO2, charge 0; SMILES O=C=O
Reaction SMILES (left to right): CC(C)CC(=O)SCCNC(=O)CCNC(=O)[C@H](O)C(C)(C)COP(=O)([O-])OP(=O)([O-])OC[C@H]1O[C@@H](N2C=NC3=C2N=CN=C3N)[C@H](O)[C@@H]1OP(=O)([O-])[O-].O=C([O-])CCC(=O)C(=O)[O-].O=O>>CC(C)C(O)C(=O)SCCNC(=O)CCNC(=O)[C@H](O)C(C)(C)COP(=O)([O-])OP(=O)([O-])OC[C@H]1O[C@@H](N2C=NC3=C2N=CN=C3N)[C@H](O)[C@@H]1OP(=O)([O-])[O-].O=C([O-])CCC(=O)[O-].O=C=O
Status: approved, chemically balanced.
Specific form of: a 3-methyl fatty acyl-CoA + 2-oxoglutarate + O2 = a 2-hydroxy-3-methyl fatty acyl-CoA + succinate + CO2 (RHEA:43996)

Enzymes curated in Swiss-Prot (4 proteins, 4 organisms):
- Homo sapiens (Human): PHYH, Phytanoyl-CoA dioxygenase, peroxisomal (O14832; physiological direction left-to-right; experimental; PMID:12031666)
- Bos taurus (Bovine): PHYH, Phytanoyl-CoA dioxygenase, peroxisomal (O18778; physiological direction left-to-right; by similarity)
- Mus musculus (Mouse): Phyh, Phytanoyl-CoA dioxygenase, peroxisomal (O35386; physiological direction left-to-right; by similarity)
- Rattus norvegicus (Rat): Phyh, Phytanoyl-CoA dioxygenase, peroxisomal (P57093; physiological direction left-to-right; by similarity)

Literature: PMID:12031666
